H2BC5 (histone cluster 1, H2bd)
Signalling relations curated in SPIKE. Organism: Homo sapiens.

- Member of: H2B (family)
- Upstream: IRF1 activates (+) H2BC5 by transcription regulation [Frontini 2009, PMID 19129219]
- Interacts with: ACTB (Y2H) [PMID 17145710]; EGFR (Y2H) [PMID 17145710]; NME2 (Y2H) [PMID 17145710]; BCL10 (Y2H) [PMID 17145710]; ATG12 (Y2H) [PMID 17145710]; ATXN7 (Y2H) [PMID 17145710]; ELF3 (Y2H) [PMID 17145710]; DLG3 (Y2H) [PMID 17145710]; VHL (Y2H) [PMID 17145710]; MAGEB2 (Y2H) [PMID 17145710]; CSH1 (Y2H) [PMID 17145710]; IKBKE (Y2H) [PMID 17145710]; PSMD10 (Y2H) [PMID 17145710]